MNXR120972: C-19 steroid 1alpha-hydroxylase

Reaction: 1alpha-hydroxyandrost-4-ene-3,17-dione (MNXM162890) + 2 an oxidized ferredoxin [iron-sulfur] cluster (MNXM178) + H2O (WATER) = 2 a reduced ferredoxin [iron-sulfur] cluster (MNXM169) + 2 H(+) (MNXM1) + androst-4-ene-3,17-dione (MNXM730402) + O2 (MNXM735438)
Mass and charge balanced.
Compounds:
- 1alpha-hydroxyandrost-4-ene-3,17-dione (MNXM162890; chebi:133778), C19H26O3, charge 0, SMILES C[C@@]12C(=CC(=O)C[C@@H]1O)CC[C@@H]1[C@@H]2CC[C@]2(C)C(=O)CC[C@@H]12
- an oxidized ferredoxin [iron-sulfur] cluster (MNXM178; metacycM:Oxidized-ferredoxins), Fe2S2*8, charge 2, SMILES [*][*][Fe+3]1([*][*])[S-2][Fe+3]([*][*])([*][*])[S-2]1
- H2O (WATER; mnx:WATER), H2O, charge 0, SMILES [H]O[H]
- a reduced ferredoxin [iron-sulfur] cluster (MNXM169; metacycM:Reduced-ferredoxins), Fe2S2*8, charge 1, SMILES [*][*][Fe+2]1([*][*])[S-2][Fe+3]([*][*])([*][*])[S-2]1
- H(+) (MNXM1; mnx:PROTON), H, charge 1, SMILES [H+]
- androst-4-ene-3,17-dione (MNXM730402; chebi:16422), C19H26O2, charge 0, SMILES C[C@]12CCC(=O)C=C1CC[C@@H]1[C@@H]2CC[C@]2(C)C(=O)CC[C@@H]12
- O2 (MNXM735438; chebi:15379), O2, charge 0, SMILES O=O
EC numbers: 1.14.15.19 (C-19 steroid 1alpha-hydroxylase)

The same reaction in each source database:
- MetaCyc RXN-17521: androstenedione + 2 a reduced ferredoxin [iron-sulfur] cluster + dioxygen + 2 H+ => 1alpha-hydroxyandrost-4-ene-3,17-dione + 2 an oxidized ferredoxin [iron-sulfur] cluster + H2O
